Reaction: N-acetyl-alpha-neuraminate (MNXM1106048) + a cerebroside (MNXM96917) = a ganglioside GM4 (d18:1(4E)) (MNXM729037) + H2O (WATER)
Not balanced or not checked.
Compounds:
- N-acetyl-alpha-neuraminate (MNXM1106048; chebi:58770), C11H18NO9, charge -1, SMILES CC(=O)N[C@H]1[C@H]([C@H](O)[C@H](O)CO)O[C@@](O)(C(=O)[O-])C[C@@H]1O
- a cerebroside (MNXM96917; metacycM:Cerebrosides), C10H17NO8*2, charge 0, SMILES [*]C(=O)N[C@@H](CO[C@@H]1O[C@H](CO)C(O)[C@H](O)[C@H]1O)[C@@H]([*])O
- a ganglioside GM4 (d18:1(4E)) (MNXM729037; chebi:78482), C36H62N2O16*, charge -1, SMILES [*]C(=O)N[C@@H](CO[C@@H]1O[C@H](CO)[C@H](O)[C@H](O[C@]2(C(=O)[O-])C[C@H](O)[C@@H](NC(C)=O)[C@H]([C@H](O)[C@H](O)CO)O2)[C@H]1O)[C@H](O)/C=C/CCCCCCCCCCCCC
- H2O (WATER; mnx:WATER), H2O, charge 0, SMILES [H]O[H]

The same reaction in each source database:
- ModelSEED: Cerebroside + N-Acetyl-alpha-neuraminate = H2O + GM4

Names: R06147; Acylneuraminyl hydrolase; exo-alpha-sialidase
EC numbers: 3.2.1.18 (exo-alpha-sialidase)
Source identifiers: ModelSEED rxn15442
MetaNetX MNXR173361
